Source: MetaCyc pathway diagram

Processes:
1. trp + O2 => H+ + 2-imino-3-(indol-3-yl)propanoate + hydrogen peroxide
   catalysed by: StaO; NokA; VioA
2. hydrogen peroxide + 2 2-imino-3-(indol-3-yl)propanoate => 2 H2O + N-[2-(carboxylatoamino)-1,2-bis(1H-indol-3-yl)ethyl]carbamate
   catalysed by: NokB; VioB; StaD
3. 2 H+ + N-[2-(carboxylatoamino)-1,2-bis(1H-indol-3-yl)ethyl]carbamate => CO2 + ammonium + protodeoxyviolaceinate
   catalysed by: VioE
4. O2 + protodeoxyviolaceinate + H+ + NAD(P)H => protoviolaceinate + H2O + NAD(P)+
   catalysed by: VioD
5. protoviolaceinate + O2 + NAD(P)H + H+ => H2O + violaceinate + NAD(P)+
   catalysed by: VioC
6. O2 + H+ + violaceinate => H2O + CO2 + violacein
7. NAD(P)H + O2 + H+ + protodeoxyviolaceinate => NAD(P)+ + deoxyviolaceinate + H2O
   catalysed by: VioC
8. H+ + O2 + deoxyviolaceinate => H2O + deoxyviolacein + CO2
9. protoviolaceinate + H+ + O2 => CO2 + proviolacein + H2O
10. H+ + protodeoxyviolaceinate + O2 => prodeoxyviolacein + H2O + CO2

This is the pathway violacein biosynthesis

Identifier: PWY-7040
